MNXR167082: reaction in the MetaNetX namespace

Reaction: a 1,2-diacyl-sn-glycerol + H2O = a fatty acid + a 1-acyl-sn-glycerol
Not balanced or not checked.
Compounds:
- a 1,2-diacyl-sn-glycerol (MNXM1108364; chebi:17815), C5H6O5*2, charge 0, SMILES [*]C(=O)OC[C@H](CO)OC([*])=O
- H2O (WATER; mnx:WATER), H2O, charge 0, SMILES [H]O[H]
- a fatty acid (MNXM1371144; chebi:28868), CO2*, charge -1, SMILES [*]C(=O)[O-]
- a 1-acyl-sn-glycerol (MNXM733606; chebi:64683), C4H7O4*, charge 0, SMILES [*]C(=O)OC[C@@H](O)CO

The same reaction in each source database:
- Rhea 35663: a 1,2-diacyl-sn-glycerol + H2O = a 1-acyl-sn-glycerol + a fatty acid + H(+)
